Pathway figure: Reciprocal signaling between the capsule and cortex coordinately regulates SHH and Wnt pathway activation
Paper: Stem cell function and plasticity in the normal physiology of the adrenal cortex. Gary D. Hammer, et al. Mol Cell Endocrinol. ;519:111043-111043. PMC7736543, F2
Possible Homo sapiens genes, matched automatically to the figure's text: SHH, PTCH1, WNT4, SMO, CTNNB1, ZNRF3, RSPO3

Caption: Schematic representation of the crosstalk between the mesenchymal capsule and underlying adrenal cortex that is required for SHH and Wnt activity. (Top) Adrenocortical cells in the glomerulosa produce SHH ligands, while capsular cells express the central components of the SHH signaling response, PTCH1 and SMO. In the absence of ligand, PTCH1 inhibits the activity of SMO. SHH ligand binding inactivates PTCH1 and subsequently derepresses SMO, which leads to intracellular signal transduction and the activation of GLI transcription factors. Additionally, PTCH1 and SMO are respectively dependent upon the transmembrane flux of sodium ions and cholesterol availability. (Bottom) Capsular-to-cortical signaling regulates Wnt pathway activation. RSPO3 produced by the capsule helps facilitate degradation of ZNRF3 in underlying adrenal cortex. ZNRF3 is a transmembrane E3 ubiquitin ligase that acts to promote the turnover of Wnt receptor complexes. Thus, RSPO3-mediated degradation of ZNRF3 potentiates Wnt pathway activation by increasing the availability of Wnt receptors on the cell surface. Schematic created with BioRender.com.
